MNXR164208: reaction in the MetaNetX namespace

Reaction: 4 a reduced ferredoxin [iron-sulfur] cluster + 3 H(+) + O2 + 2 3,5-dibromobenzene-1,2-diol = 4 an oxidized ferredoxin [iron-sulfur] cluster + bromide + 3-bromo-5-(2,4-dibromo-6-hydroxyphenoxy)benzene-1,2-diol + 2 H2O
Mass and charge balanced.
Compounds:
- a reduced ferredoxin [iron-sulfur] cluster (MNXM169; metacycM:Reduced-ferredoxins), Fe2S2*8, charge 1, SMILES [*][*][Fe+2]1([*][*])[S-2][Fe+3]([*][*])([*][*])[S-2]1
- H(+) (MNXM1; mnx:PROTON), H, charge 1, SMILES [H+]
- O2 (MNXM735438; chebi:15379), O2, charge 0, SMILES O=O
- 3,5-dibromobenzene-1,2-diol (MNXM746116; chebi:140214), C6H4Br2O2, charge 0, SMILES OC1=C(O)C(Br)=CC(Br)=C1
- an oxidized ferredoxin [iron-sulfur] cluster (MNXM178; metacycM:Oxidized-ferredoxins), Fe2S2*8, charge 2, SMILES [*][*][Fe+3]1([*][*])[S-2][Fe+3]([*][*])([*][*])[S-2]1
- bromide (MNXM740736; chebi:15858), Br, charge -1, SMILES [Br-]
- 3-bromo-5-(2,4-dibromo-6-hydroxyphenoxy)benzene-1,2-diol (MNXM818700; metacycM:CPD-20595), C12H7Br3O4, charge 0, SMILES OC1=CC(OC2=C(O)C=C(Br)C=C2Br)=CC(Br)=C1O
- H2O (WATER; mnx:WATER), H2O, charge 0, SMILES [H]O[H]
EC numbers: 1.14.19.M18

The same reaction in each source database:
- MetaCyc RXN-19115: 2 3,5-dibromocatechol + dioxygen + 4 a reduced ferredoxin [iron-sulfur] cluster + 3 H+ => 3-bromo-5-(2,4-dibromo-6-hydroxyphenoxy)benzene-1,2-diol + 2 H2O + 4 an oxidized ferredoxin [iron-sulfur] cluster + bromide
